Pathway figure: GBP2 and related signal pathway
Paper: From mechanisms to therapies: the multifaceted roles of guanylate-binding protein 2 in immunity, cancer, and beyond. Wenqi Cui, et al. Front Immunol. 2025;16(NA). PMC12571816, F3
Automatic matches of the figure's words to Homo sapiens gene names (unchecked): STAT1, IRF1, HDAC1, TBK1, IRF7

Caption: Regulation of GBP2 and related signal pathway. Upon binding of IFN to its receptor, the JAK/STAT signaling pathway is activated, leading to dimerization and nuclear translocation of STAT1. Within the nucleus, STAT1 facilitates the transcriptional activation of GBP2 through the recruitment of co-regulators including histone deacetylase 1 (HDAC1), CREB-binding protein, and cRel, ultimately promoting IRF1-mediated transcription and subsequent translation of GBP2. Additionally, in the presence of TANK-binding kinase 1(TBK1) and/or IKKϵ, IRF7 is activated and further enhances GBP2 expression
